Relations of Homo sapiens tamoxifen in Comparative Toxicogenomics Database, through Pathway Commons

tamoxifen is used to produce N-Desmethyltamoxifen.
tamoxifen reacts with N,N-Didesmethyltamoxifen; N-Desmethyltamoxifen.